An enzyme

Reaction:
  (1) 2-dehydro-L-erythronate = 3-dehydro-L-erythronate
  (2) 2-dehydro-D-erythronate = 3-dehydro-D-erythronate

Reactions in KEGG:
  2-Dehydro-L-erythronate <=> 3-Dehydro-L-erythronate (R11721)
  2-Dehydro-D-erythronate <=> 3-Dehydro-L-threonate (R11722)

Substrates:
  2-dehydro-L-erythronate; 2-dehydro-D-erythronate

Products:
  3-dehydro-L-erythronate; 3-dehydro-D-erythronate

The enzyme described above: 2-dehydrotetronate isomerase
EC 5.3.1.35
Class: Isomerases > Intramolecular oxidoreductases > Interconverting aldoses and ketoses, and related compounds
Systematic name: 2-dehydrotetronate isomerase
Also called: otnI (gene name)

Comment:
  The enzyme, characterized from bacteria, is involved in D-erythronate and L-threonate catabolism.

Orthologs:
  2-dehydrotetronate isomerase (otnI, K22131): E. coli ygbM

History:
  EC 5.3.1.35 created 2017

References:
  Zhang X et al. Assignment of function to a domain of unknown function: DUF1537 is a new kinase family in catabolic pathways for acid sugars. Proc Natl Acad Sci U S A 113:E4161-9 (2016) PMID:27402745
